Model depicting spatial restriction of GPCR signaling via divergent endocytic compartments
Spatially Restricted G Protein-coupled Receptor Activity via Divergent Endocytic Compartments . Frederic Jean-Alphonse, et al. J Biol Chem. 2014 Feb 14;289(7):3960-3977. PMC3924264, F11

Model depicting spatial restriction of GPCR signaling via divergent endocytic compartments. Internalization of activated plasma membrane GPCRs via CCPs is targeted to pre-EEs or VEEs via recruitment and binding of the PDZ protein GIPC at the CCP. The VEE sorts receptors to the regulated plasma membrane recycling pathway, and targeting of GPCRs to this compartment generates a sustained MAPK signaling response. Receptors that do not bind GIPC are trafficked to the classic EE for subsequent sorting to the recycling pathway (regulated or default) or to the lysosome for degradation. The model depicts that VEEs and EEs may be interconnected compartments (dotted arrow), possibly via Rab5 endocytic intermediates.

Automatic matches of the figure's words to Homo sapiens gene names (unchecked): CRYGD, GIPC1, RAB5A, EPHB2, MAPK1, MAPK3, EEA1
